Pathway figure: Canonical RB1-pathway:
Paper: Cell cycle and beyond: Exploiting new RB1 controlled mechanisms for cancer therapy. Erik S. Knudsen, et al. Trends Cancer. ;5(5):308-324. PMC6719339, F1
Text mining of the figure suggests these Homo sapiens genes: CYCS, RB1, CDK4, E2F3, E2F8, E2F1, E2F2, E2F4, E2F5, E2F6, E2F7

Caption: In the canonical pathway mitogenic signals lead to the activation of CDK4/6 complexes with D-type cyclins. These kinases initiate the phosphorylation and inactivation of the retinoblastoma tumor suppressor, thereby leading to the de-repression of E2F regulated genes. These proliferative signals can be antagonized by multiple anti-proliferative signals which can directly limit the activation of CDK4/6 or induce the expression of endogenous inhibitors exemplified by p16ink4a.
